A biosynthetic gene cluster
Organism: Cordana terrestris (NCBI taxon 1293529)
Biosynthetic class: terpene
Locus: LC380446.1
Annotation: completeness unknown, quality questionable.

Genes, in cluster order
spdQ (BBD84642.1; 534 aa, - strand): putative cytochrome P450. predicted role: biosynthetic, additional; domains p450
spdM (BBD84643.1; 446 aa, - strand): putative monooxygenase. predicted role: other
spdB (BBD84644.1; 241 aa, - strand): putative membrane protein
spdE (BBD84645.1; 789 aa, + strand): putative prenyltransferase. predicted role: biosynthetic; domains fung_ggpps2, dmat
spdJ (BBD84646.1; 525 aa, + strand): putative cytochrome P450. predicted role: biosynthetic, additional; domains p450
spdH (BBD84647.1; 594 aa, + strand): putative GMC oxidoreductase

References: PMID 29718548

This cluster makes sespendole (MIBiG BGC0001775).

Compounds
sespendole: C33H45NO4, 519.3349 Da; SMILES [H][C@]12CC3=C(NC4=CC=C([C@H](O)C5OC5(C)C)C(CC=C(C)C)=C34)[C@]1(C)[C@@]1(C)CCC(=O)C(C)(C)[C@]1(O)CC2; database ids npatlas:NPA09868